Ctr9: innate immunity interactions
Curated in InnateDB. Organism: Mus musculus.

STAT3 physically interacts with Ctr9 (physical interaction). anti tag coimmunoprecipitation, liver cancer cell, PMID 17911113
Tal1 interacts with Ctr9 (physical association; Ctr9 dna). chromatin immunoprecipitation assay, hematopoietic progenitor cell, hematopoietic cell line, PMID 19346495